CYS transport in Acinetobacter baumannii AYE
Subsystem of Curated model of A. baumannii AYE (BioModels MODEL2406250007), a genome-scale metabolic model of Acinetobacter baumannii AYE. It holds 2 reactions.

1. L-cysteine transport via ABC system, EC 3.6.3.21
   ATP [cytosol] + L-Cysteine [extracellular space] + H2O [cytosol] => ADP [cytosol] + L-Cysteine [cytosol] + H+ [cytosol] + Phosphate [cytosol]

2. L cysteine reversible transport via proton symport
   L-Cysteine [extracellular space] + H+ [extracellular space] => L-Cysteine [cytosol] + H+ [cytosol]